Relations of Homo sapiens EDEM1 in Comparative Toxicogenomics Database, through Pathway Commons
Gene-to-gene relations here were derived automatically, often by joining two papers through a shared chemical. They need not mean that one gene acts on the other.

EDEM1 has its expression controlled by INS [PMID 28628672]; SIRT1 [PMID 30796460].
EDEM1 is affected by 17beta-hydroxy-5alpha-androstan-3-one [PMID 29581250]; 2-palmitoylglycerol [PMID 37199045]; 3-isobutyl-1-methyl-7H-xanthine [PMID 28628672]; Arsenic Trioxide [PMID 23883479]; CGP 52608 [PMID 28238834]; L-BMAA [PMID 28634653, 29098664]; L-serine [PMID 29098664]; all-trans-retinoic acid [PMID 22498432, 33167477]; atrazine [PMID 22378314]; beauvericin [PMID 29203277]; benzo[a]pyrene [PMID 27901495, 30157460]; bis(2-ethylhexyl) phthalate [PMID 31163220]; bisphenol F [PMID 28628672]; boric acid [PMID 27587023]; cadmium atom [PMID 35301059]; cadmium dichloride [PMID 30796460]; carbamazepine [PMID 25979313]; copper(II) sulfate [PMID 19549813]; cyclosporin A [PMID 20106945, 21632981, 25270620, 25562108, 27989131]; dexamethasone [PMID 28628672]; indometacin [PMID 28628672]; ivermectin [PMID 28942281]; nickel atom [PMID 25583101]; nilotinib [PMID 23883479]; paraquat [PMID 19735704].
EDEM1 is affected by salubrinal [PMID 19735704]; sodium arsenite [PMID 34032870]; sunitinib [PMID 31533062]; thapsigargin [PMID 22378314, 27587023]; tunicamycin [PMID 19735704, 22378314, 22414386, 24312631, 29453283, 36586010]; valproic acid [PMID 15901671, 23179753].
EDEM1 is in a complex with RORA.